MNXR114112: 2-hydroxy-5-methyl-1-naphthoate,reduced ferredoxin:oxygen oxidoreductase (7-hydroxylating)

Reaction: 2,7-dihydroxy-5-methyl-1-naphthoate + 2 an oxidized ferredoxin [iron-sulfur] cluster + H2O = 2-hydroxy-5-methyl-1-naphthoate + 2 a reduced ferredoxin [iron-sulfur] cluster + 2 H(+) + O2
Mass and charge balanced.
Compounds:
- 2,7-dihydroxy-5-methyl-1-naphthoate (MNXM145723; chebi:78281), C12H9O4, charge -1, SMILES CC1=CC(O)=CC2=C1C=CC(O)=C2C(=O)[O-]
- an oxidized ferredoxin [iron-sulfur] cluster (MNXM178; metacycM:Oxidized-ferredoxins), Fe2S2*8, charge 2, SMILES [*][*][Fe+3]1([*][*])[S-2][Fe+3]([*][*])([*][*])[S-2]1
- H2O (WATER; mnx:WATER), H2O, charge 0, SMILES [H]O[H]
- 2-hydroxy-5-methyl-1-naphthoate (MNXM145800; chebi:82757), C12H9O3, charge -1, SMILES CC1=CC=CC2=C1C=CC(O)=C2C(=O)[O-]
- a reduced ferredoxin [iron-sulfur] cluster (MNXM169; metacycM:Reduced-ferredoxins), Fe2S2*8, charge 1, SMILES [*][*][Fe+2]1([*][*])[S-2][Fe+3]([*][*])([*][*])[S-2]1
- H(+) (MNXM1; mnx:PROTON), H, charge 1, SMILES [H+]
- O2 (MNXM735438; chebi:15379), O2, charge 0, SMILES O=O
EC numbers: 1.14.15.31 (2-hydroxy-5-methyl-1-naphthoate 7-hydroxylase)

The same reaction in each source database:
- KEGG R10796 (2-hydroxy-5-methyl-1-naphthoate,reduced ferredoxin:oxygen oxidoreductase (7-hydroxylating)): 2-Hydroxy-5-methyl-1-naphthoate + 2 Reduced ferredoxin + 2 H+ + Oxygen <=> 2,7-Dihydroxy-5-methyl-1-naphthoate + 2 Oxidized ferredoxin + H2O
- MetaCyc RXN-15676: 2-hydroxy-5-methyl-1-naphthoate + 2 a reduced ferredoxin [iron-sulfur] cluster + dioxygen + 2 H+ => 2,7-dihydroxy-5-methyl-1-naphthoate + 2 an oxidized ferredoxin [iron-sulfur] cluster + H2O
